Glycine - Pasteurellales
Pasteurellales, RegPrecise 3

Biological process: Glycine metabolism
Effector: Glycine
Regulator family: RF00504
Regulator type: RNA regulatory element
Genomes: Haemophilus influenzae Rd KW20 (1 genes); Mannheimia succiniciproducens MBEL55E (1 genes); Haemophilus somnus 2336 (1 genes); Haemophilus ducreyi 35000HP (2 genes); Pasteurella multocida subsp. multocida str. Pm70 (1 genes); Actinobacillus succinogenes 130Z (1 genes); Actinobacillus pleuropneumoniae serovar 7 str. AP76 (1 genes); Haemophilus parasuis SH0165 (1 genes); Aggregatibacter aphrophilus NJ8700 (1 genes)

Regulated gene orthologs, most conserved first:
- glyP (Sodium/glycine symporter GlyP): 9 of 9 genomes (HI0883, MS0353, HSM_0760, HD0461, PM0091, Asuc_0747, APP7_1185, HAPS_1007, NT05HA_1471)
